# Novirhabdovirus RNA-directed RNA polymerase L
KEGG ortholog K26276
Symbol: L
EC: 2.7.7.48, 3.6.1.-, 2.7.7.88, 2.1.1.375
